# 6-Methylthiopurine 5'-monophosphate ribonucleotide
KEGG compound C16615
Also called: 6-Methylthioinosine-5'-monophosphate

[Properties]
- Formula: C11H15N4O7PS
- Exact mass: 378.0399
- Mol weight: 378.30

[Reactions]
- 6-Methylmercaptopurine + 5-Phospho-alpha-D-ribose 1-diphosphate <=> 6-Methylthiopurine 5'-monophosphate ribonucleotide + Diphosphate (R08238, EC 2.4.2.8)
- 6-Thioinosine-5'-monophosphate + S-Adenosyl-L-methionine <=> 6-Methylthiopurine 5'-monophosphate ribonucleotide + S-Adenosyl-L-homocysteine (R08239, EC 2.1.1.67)

[Pathways]
- Drug metabolism - other enzymes (map00983)

[Cross-references]
- CAS: 7021-52-5
- PubChem: 51090941
- ChEBI: 80609
- J-GLOBAL: J437.666H
